SPC1 (SGD:S000003770)
GO-CAM causal activity model. Organism: Saccharomyces cerevisiae S288C.

Annotated activities:
- SPC1 acts in protein maturation [PMID 8663399]
- SPC1 acts in protein targeting to ER [PMID 8663399]
- SPC1 has no recorded molecular function [GO_REF:0000015]
Other statements:
- SPC1 (located in endoplasmic reticulum) [PMID 26928762]
- SPC1 (part of signal peptidase complex) [PMID 1846444]